COMP (Homo sapiens): relations recorded in Comparative Toxicogenomics Database

COMP is affected by 17beta-estradiol [PMID 20106945, 21632981]; 2,2',5,5'-tetrachlorobiphenyl [PMID 36804509]; 2,3,7,8-tetrachlorodibenzodioxine [PMID 20067830, 20106945, 21632981, 26238291, 36370075]; 2,4,6-tribromophenol [PMID 31675489]; 3,3',5,5'-tetrabromobisphenol A [PMID 31675489]; N(alpha)-methyl-L-tryptophan [PMID 22595364, 31054353]; Zinc deficiency [PMID 12888634]; aluminium oxide [PMID 19464052]; benzo[a]pyrene [PMID 20106945, 22316170, 27901495]; bis(2-ethylhexyl) phthalate [PMID 31163220]; butanal [PMID 26079696]; calcitriol [PMID 26485663]; crocidolite asbestos [PMID 29553831]; cyclosporin A [PMID 25562108]; ivermectin [PMID 32959892]; paracetamol [PMID 22230336, 33387578]; urethane [PMID 28818685]; valproic acid [PMID 17963808, 23179753, 25192806, 25979313, 28001369]; zoledronic acid [PMID 28871336].